RHEA:68668: 16alpha,17beta-estriol 3-O-(beta-D-glucuronate) + 3'-phosphoadenylyl sulfate = 16alpha,17beta-estriol 3-O-(3-sulfo-beta-D-glucuronate) + adenosine 3',5'-bisphosphate + H(+)

Left side:
- 16alpha,17beta-estriol 3-O-(beta-D-glucuronate) [estriol 3-O-(β-D-glucuronide)(1−)]: CHEBI:136649; formula C24H31O9, charge -1; SMILES C[C@]12CC[C@@H]3c4ccc(O[C@@H]5O[C@H](C(=O)[O-])[C@@H](O)[C@H](O)[C@H]5O)cc4CC[C@H]3[C@@H]1C[C@@H](O)[C@@H]2O
- 3'-phosphoadenylyl sulfate [3'-phosphonato-5'-adenylyl sulfate(4−)]: CHEBI:58339; formula C10H11N5O13P2S, charge -4; SMILES Nc1ncnc2c1ncn2[C@@H]1O[C@H](COP(=O)([O-])OS(=O)(=O)[O-])[C@@H](OP(=O)([O-])[O-])[C@H]1O
Right side:
- 16alpha,17beta-estriol 3-O-(3-sulfo-beta-D-glucuronate) [estriol 3-O-(3-sulfo-β-D-glucuronide)(2−)]: CHEBI:178097; formula C24H30O12S, charge -2; SMILES C[C@]12CC[C@@H]3c4ccc(O[C@@H]5O[C@H](C(=O)[O-])[C@@H](O)[C@H](OS(=O)(=O)[O-])[C@H]5O)cc4CC[C@H]3[C@@H]1C[C@@H](O)[C@@H]2O
- adenosine 3',5'-bisphosphate [adenosine 3',5'-bismonophosphate(4−)]: CHEBI:58343; formula C10H11N5O10P2, charge -4; SMILES Nc1ncnc2c1ncn2[C@@H]1O[C@H](COP(=O)([O-])[O-])[C@@H](OP(=O)([O-])[O-])[C@H]1O
- H(+) [hydron]: CHEBI:15378; formula H, charge 1; SMILES [H+]
Reaction SMILES (left to right): [H][C@@]12CCC3=C(C=CC(O[C@@H]4O[C@H](C(=O)[O-])[C@@H](O)[C@H](O)[C@H]4O)=C3)[C@@]1([H])CC[C@]1(C)[C@@H](O)[C@H](O)C[C@@]21[H].NC1=NC=NC2=C1N=CN2[C@@H]1O[C@H](COP(=O)([O-])OS(=O)(=O)[O-])[C@@H](OP(=O)([O-])[O-])[C@H]1O>>[H][C@@]12CCC3=C(C=CC(O[C@@H]4O[C@H](C(=O)[O-])[C@@H](O)[C@H](OS(=O)(=O)[O-])[C@H]4O)=C3)[C@@]1([H])CC[C@]1(C)[C@@H](O)[C@H](O)C[C@@]21[H].NC1=NC=NC2=C1N=CN2[C@@H]1O[C@H](COP(=O)([O-])[O-])[C@@H](OP(=O)([O-])[O-])[C@H]1O.[H+]
Status: approved, chemically balanced.

Enzymes curated in Swiss-Prot (4 proteins, 4 organisms):
- Homo sapiens (Human): CHST10, Carbohydrate sulfotransferase 10 (O43529; physiological direction left-to-right; experimental; PMID:23269668)
- Mus musculus (Mouse): Chst10, Carbohydrate sulfotransferase 10 (Q6PGK7; physiological direction left-to-right; by similarity)
- Pongo abelii (Sumatran orangutan) (Pongo pygmaeus abelii): CHST10, Carbohydrate sulfotransferase 10 (Q5RBZ6; physiological direction left-to-right; by similarity)
- Rattus norvegicus (Rat): Chst10, Carbohydrate sulfotransferase 10 (O54702; physiological direction left-to-right; by similarity)

Literature: PMID:23269668
